3-hydroxyechinenone,donor:oxygen oxidoreductase (phoenicoxanthin-forming)
KEGG reaction R07567

Equation
3-Hydroxyechinenone + 2 Reduced acceptor + 2 Oxygen <=> Phoenicoxanthin + 2 Acceptor + 3 H2O

Compounds
  H2O (C00001, H2O)
  Oxygen (C00007, O2)
  Acceptor (C00028)
  Reduced acceptor (C00030)
  3-Hydroxyechinenone (C15966, C40H54O2)
  Phoenicoxanthin (C15967, C40H52O3)

Substrate-product pairs
  3-Hydroxyechinenone / Phoenicoxanthin (RC01900)

Pathways
  Carotenoid biosynthesis (map00906)
  Biosynthesis of secondary metabolites (map01110)

Enzymes
  beta-carotene 4-ketolase (EC 1.14.99.63)

Orthologs
  beta-carotene/zeaxanthin 4-ketolase (crtW, BKT, K09836)
  beta-carotene 4-ketolase/3-hydroxylase (CRTS, ASY, K23037)

Comment
  beta-carotene ketolase(crtW)
